Category: ADAMTS like
Organism: Homo sapiens
Source: HGNC, mainclass

Members (7):
1. ADAMTSL1, ADAMTSL2, ADAMTSL3, ADAMTSL4, ADAMTSL5, PAPLN, THSD4